Restriction map of plasmid pCRA811
Engineering of a Xylose Metabolic Pathway in Corynebacterium glutamicum. Hideo Kawaguchi, et al. Appl Environ Microbiol. 2006 May;72(5):3418-3428. PMC1472363, F1

Restriction map of plasmid pCRA811. Plasmid pCRA811 contains the E. coli-derived xylA and xylB genes cloned in opposite orientations on an EcoRI promoterless cassette. The strong constitutive promoter Ptrc enables constitutive expression of the two xylose utilization genes, thus circumventing the effect of potential transcriptional regulators. The corynebacterial replication origin is from the rolling circle plasmid pBL1.
